Candidate Homo sapiens genes, from OCR of the figure and alias matching: ATM, MDC1, HMGN1
Candidate Mus musculus genes, from OCR of the figure and alias matching: ac, Atm, Mdc1, Hmgn1

Caption: Role of acetylation in sensing and signalling of double-strand breaks Acetylation mediated activation of DNA damage checkpoint leading to DNA damage recognition- The checkpoint sensor ATM phosphorylates H2AX, leading to recruitment of MDC1. This MDC1 recruitment via interaction with γH2AX is facilitated by H4K16 acetylation mark established by MOF1 (with help of Asf1 histone chaperon) at the DSB. The H3K14ac by GCN5 and docking of MDC1 promotes ATM activation and spreading of γH2AX mark. This leads to recruitment of pathway specific factors like the MRN complex.
Paper: Histone acetylation dynamics in repair of DNA double-strand breaks. Shalini Aricthota, et al. Front Genet. 2022;13:926577. PMC9503837, F2
Pathway figure: Histone acetylation dynamics in repair of DNA double-strand breaks
